Protein complexes predicted from mass spectrometry experiments, hu.MAP 3.0, confidence level 1 of 6 (1 is the highest)
Organism: Homo sapiens

Complex 04720.1: TAF7L, TAF3, TAF8
Complex 04721.1: FGL2, CYLD
Complex 04722.1: TBP, GTF2A1, GTF2A2, TBPL1
Complex 04723.1: FGF13, ZFP64
Complex 04724.1: NR1D1, NR1D2
Complex 04725.1: KIF1B, KIF1A, KIF18B, KIF18A, KIFBP, KIF13A, KIF13B, KIF15
Complex 04726.1: SLF2, RAD18
Complex 04727.1: IFNGR2, SMIM11, LSMEM1
Complex 04728.1: UNG, UQCRFS1, LYRM7
Complex 04729.1: HOXB5, C12orf75
Complex 04730.1: CSGALNACT1, SPRR4
Complex 04731.1: KCNA10, REEP1
Complex 04732.1: GGCT, EVPL, CD207
Complex 04733.1: EEF2, SLC25A48
Complex 04734.1: RAB3GAP1, SIRT2, RAB3GAP2, GPAM
Complex 04735.1: TLE1, HES1
Complex 04736.1: PGC, MAT1A, MAT2B
Complex 04737.1: PLSCR3, AIPL1
Complex 04738.1: HSD17B2, TMEM109
Complex 04739.1: SLC8A3, SLC8A2
Complex 04740.1: CEP57L1, CEP295
Complex 04741.1: DEFB110, CAMKMT
Complex 04742.1: GK, GK3, GK2
Complex 04743.1: BNIP1, OTULIN
Complex 04744.1: PTS, FNDC8
Complex 04745.1: TOMM20, BPHL
Complex 04746.1: MOG, FAM241A, TMEM170A, PILRB
Complex 04747.1: TSPOAP1, STEAP2, CD244, POMT1
Complex 04748.1: UFM1, UBA5, UFC1
Complex 04749.1: PSIP1, RPS21, CPNE8
Complex 04750.1: SOCS2, SOCS7, SOCS6, SOCS5, ARIH2, RAB40AL, RAB40B, LRRC41, NEDD8, LRRC28, SOCS4, RAB40A, ASB13, CUL5, ASB9, PCMTD1, RAB40C, SPSB2, TULP4, CISH, PCMTD2, WSB2, RNF7, ASB3, ASB1, WSB1
Complex 04751.1: DENND4C, MACIR
Complex 04752.1: HNRNPDL, HNRNPA0, HNRNPAB, FAM120A, APOBEC3B
Complex 04753.1: G0S2, AGTRAP
Complex 04754.1: RARG, RXRB
Complex 04755.1: ZNF275, P0C5Z0, ZNF335
Complex 04756.1: TACC2, TMF1, NAV2, KXD1, BEGAIN, PRDM11, PSMC3IP
Complex 04757.1: CNNM4, PTP4A1
Complex 04758.1: LETM1, RECQL, CTNNBL1, RBM12
Complex 04759.1: ORC5, ORC2, CARTPT, ORC3
